Pathway figure: Cell-state dynamics and therapeutic resistance in melanoma from the perspective of MITF and IFNG pathways
Paper: Cell-state dynamics and therapeutic resistance in melanoma from the perspective of MITF and IFNγ pathways. Xue Bai, et al. Nat Rev Clin Oncol. ;16(9):549-562. PMC7185899, F4
Text mining of the figure suggests these Homo sapiens genes: IFNGR1, JAK1, CD274

Caption: Dashed lines represent positive regulation with no specific regulatory mechanism elucidated yet. Examples of regulated downstream molecules are provided. CEACAM1, carcinoembryonic antigen-related cell adhesion molecule 1; CTLA-4, cytotoxic T lymphocyte antigen 4; GAS, growth arrest-specific protein; IFNGR, IFNγ receptor; IRF, interferon regulatory factor; ISGF, interferon-stimulated transcription factor; MITF, microphthalmia-associated transcription factor; P, phosphorylated molecule; PD-L, programmed cell death 1 ligand; SOCS, suppressor of cytokine signalling; STAT, signal transducer and activator of transcription.
